Regulator: 2-N,6-N-Bis(2,3-dihydroxy-N-benzoyl)-L-serine amide
Type: chemical
Organism: Homo sapiens
Identifier: CHEBI:1219

Targets:
2-N,6-N-Bis(2,3-dihydroxy-N-benzoyl)-L-serine amide (chemical) up-regulates the activity of DRD2 by chemical activation. PMID 7576010
2-N,6-N-Bis(2,3-dihydroxy-N-benzoyl)-L-serine amide (chemical) up-regulates the activity of DRD3 by chemical activation. PMID 7576010